Organism: Homo sapiens
Source: miRTarBase
Content: experimentally tested microRNA to target interactions; genes are those of the organism named

Repressed targets with strong evidence (1):
- SCAI (suppressor of cancer cell invasion): Luciferase reporter assay, Western blotting, qRT-PCR; PMID 31851859

Weak evidence from HITS-CLIP, PMID 19536157 (4):
ACADSB, C1QTNF3, HNRNPU, NOTCH2

Weak evidence from HITS-CLIP, PMID 23313552 (3):
NUDT16 BRWD1 CAMKK2

Weak evidence from HITS-CLIP, PMID 23824327 (14):
ARL6IP6, B3GALT5, BTD, CACNG6, EMC3, EVC2, FGD4, KRTAP5-9, MAGEB4, RPH3AL, SH3TC2, TCEANC2, TOR1B, WDFY2

Weak evidence from HITS-CLIP, PMID 27418678 (2):
- SLITRK4 (SLIT and NTRK like family member 4)
- WDFY3 (WD repeat and FYVE domain containing 3)

Weak evidence from HITS-CLIP, PMID 28735896 (1):
- LIF (LIF interleukin 6 family cytokine)

Weak evidence from PAR-CLIP, PMID 20371350 (6):
CDC5L, MTRNR2L1, MTRNR2L11, UBXN2B, UFM1, VPS53

Weak evidence from PAR-CLIP, PMID 21572407 (5):
ECHDC1, KATNAL1, MAF, TMA16, YWHAH

Weak evidence from PAR-CLIP, PMID 22012620 (5):
AAK1, ZBTB49, CCT6A, PCSK1, C7orf33

Weak evidence from PAR-CLIP, PMID 22100165 (1):
- SESN3 (sestrin 3)

Weak evidence from PAR-CLIP, PMID 23446348 (6):
- DEK (DEK proto-oncogene)
- DYNLT1 (dynein light chain Tctex-type 1)
- KCNN3 (potassium calcium-activated channel subfamily N member 3)
- MINDY2 (MINDY lysine 48 deubiquitinase 2)
- RAB11FIP1 (RAB11 family interacting protein 1)
- TMCO1 (transmembrane and coiled-coil domains 1)

Weak evidence from PAR-CLIP, PMID 23592263 (13):
- AGTRAP (angiotensin II receptor associated protein)
- CLDN1 (claudin 1)
- COX10 (cytochrome c oxidase assembly factor heme A:farnesyltransferase COX10)
- EIF5 (eukaryotic translation initiation factor 5)
- EPB41L4B (erythrocyte membrane protein band 4.1 like 4B)
- MATR3 (matrin 3)
- NPEPPS (aminopeptidase puromycin sensitive)
- NUFIP2 (nuclear FMR1 interacting protein 2)
- SLC16A1 (solute carrier family 16 member 1)
- SPATA13 (spermatogenesis associated 13)
- SUCO (SUN domain containing ossification factor)
- SUGT1 (SGT1 assembly cochaperone of MIS12 kinetochore complex)
- TNRC6A (trinucleotide repeat containing adaptor 6A)

Weak evidence from PAR-CLIP, PMID 26701625 (5):
- COLCA1 (colorectal cancer associated 1)
- SKI (SKI proto-oncogene)
- YKT6 (YKT6 vesicular SNARE protein)
- LINC01556 (long independently transcribed non-coding RNA 1556)
- DCUN1D3 (defective in cullin neddylation 1 domain containing 3)

Weak evidence from PAR-CLIP, PMID 27292025 (7):
- PRAMEF15 (PRAME family member 15)
- PRAMEF4 (PRAME family member 4)
- KIF18B (kinesin family member 18B)
- CERS2 (ceramide synthase 2)
- PRAMEF26 (PRAME family member 26)
- PRAMEF11 (PRAME family member 11)
- PRAMEF9 (PRAME family member 9)

microRNA: hsa-miR-5100
